mmu-miR-692
Mus musculus, miRTarBase

Content: experimentally tested microRNA to target interactions; genes are those of the organism named

Weak evidence from HITS-CLIP, PMID 19536157 (8):
- Dsg2 (desmoglein 2)
- 2510002D24Rik (RIKEN cDNA 2510002D24 gene)
- Ermap (erythroblast membrane-associated protein)
- Gda (guanine deaminase)
- Tmem8b (transmembrane protein 8B)
- Lhx9 (LIM homeobox protein 9)
- Gdi1 (GDP dissociation inhibitor 1)
- 5730409E04Rik (RIKEN cDNA 5730409E04Rik gene)

Weak evidence from HITS-CLIP, PMID 21258322 (60):
- Zfp937 (zinc finger protein 937)
- Cabp5 (calcium binding protein 5)
- Ms4a6c (membrane-spanning 4-domains, subfamily A, member 6C)
- Clic4 (chloride intracellular channel 4)
- Adam19 (ADAM metallopeptidase domain 19)
- Ppp6r1 (protein phosphatase 6, regulatory subunit 1)
- Zkscan1 (zinc finger with KRAB and SCAN domains 1)
- Fut4 (fucosyltransferase 4)
- Alx4 (aristaless-like homeobox 4)
- Iigp1c (interferon inducible GTPase 1C)
- F9 (coagulation factor IX)
- Bkgd (beta-keto-L-gulonate decarboxylase)
- Arhgef2 (Rho/Rac guanine nucleotide exchange factor 2)
- Clec4a2 (C-type lectin domain family 4, member a2)
- Nptx1 (neuronal pentraxin 1)
- Lhx5 (LIM homeobox protein 5)
- Pou4f1 (POU domain, class 4, transcription factor 1)
- Prkag3 (protein kinase, AMP-activated, gamma 3 non-catalytic subunit)
- Dkk2 (dickkopf WNT signaling pathway inhibitor 2)
- Lsm11 (U7 snRNP-specific Sm-like protein LSM11)
- Spock2 (sparc/osteonectin, cwcv and kazal-like domains proteoglycan 2)
- Adamts17 (ADAM metallopeptidase with thrombospondin type 1 motif 17)
- Cry2 (cryptochrome circadian regulator 2)
- Galnt13 (polypeptide N-acetylgalactosaminyltransferase 13)
- Diaph2 (diaphanous related formin 2)
- Stx17 (syntaxin 17)
- Zfp689 (zinc finger protein 689)
- Mcmdc2 (minichromosome maintenance domain containing 2)
- Tbx22 (T-box 22)
- Cd300lf (CD300 molecule like family member F)
- Maoa (monoamine oxidase A)
- Zfp839 (zinc finger protein 839)
- Slc35a1 (solute carrier family 35 (CMP-sialic acid transporter), member 1)
- A830018L16Rik (RIKEN cDNA A830018L16 gene)
- Dhh (desert hedgehog)
- Rab11fip3 (RAB11 family interacting protein 3 (class II))
- Plekha2 (pleckstrin homology domain containing A2)
- Mpv17 (MpV17 mitochondrial inner membrane protein)
- Satb1 (special AT-rich sequence binding protein 1)
- Prkcb (protein kinase C, beta)
- Hhex (hematopoietically expressed homeobox)
- Steap2 (six transmembrane epithelial antigen of prostate 2)
- Usp22 (ubiquitin specific peptidase 22)
- Pappa (pregnancy-associated plasma protein A)
- Ash1l (ASH1 like histone lysine methyltransferase)
- Gabpb2 (GA repeat binding protein, beta 2)
- Calcrl (calcitonin receptor-like)
- Zfp994 (zinc finger protein 994)
- Nat14 (N-acetyltransferase 14)
- Elavl3 (ELAV like RNA binding protein 3)
- Slco2a1 (solute carrier organic anion transporter family, member 2a1)
- Arid3a (AT-rich interaction domain 3A)
- Myo1c (myosin IC)
- Slc7a10 (solute carrier family 7 (cationic amino acid transporter, y+ system), member 10)
- Ca10 (carbonic anhydrase 10)
- Ccnd1 (cyclin D1)
- Sema3e (sema domain, immunoglobulin domain (Ig), short basic domain, secreted, (semaphorin) 3E)
- Zfp65 (zinc finger protein 65)
- Plxnb1 (plexin B1)
- Frmd3 (FERM domain containing 3)

Weak evidence from HITS-CLIP, PMID 23142080 (17):
AI987944 Bdp1 Cdadc1 Dmrta2 Fmnl2 Fnip1 Foxp1 Gbp10 Grpr Higd1a Mex3c Myrip Prlr Retreg1 Sco1 Scyl3 Zfp953

Weak evidence from HITS-CLIP, PMID 23597149 (20):
Crispld1 Asic1 Plppr4 Frrs1 Magt1 Lzts3 Rgs7bp Pirt Slc60a2c Elovl6 Scfd2 Phactr1 Slc7a13 Adgrg2 Myo18b Ntm Mmp14 Rad54l2 Gm20172 Il21

Weak evidence from HITS-CLIP, PMID 25083871 (16):
Styx, Nav2, Nhlrc2, Terf1, Sgms1, Rad23a, Sik3, Dsg1a, Gpr158, Rassf3, Tnrc6c, Cd53, Cdc27, Dip2b, Bnc2, Anln
